3,5-dibromobenzene-1,2-diol (cpd32894) in ModelSEED biochemistry

formula C6H4Br2O2, charge 0, mass 267.904; SMILES Oc1cc(Br)cc(Br)c1O; InChIKey PSHYJLFHLSZNLM-UHFFFAOYSA-N

Synonyms: 3,5-dibromocatechol

MetaCyc CPD-20594; ChEBI 140214

Formed in:
- 2 NADPH + 2 O2 + 5 H+ + Protocatechuate + 2 HBr => 4 H2O + 2 NADP + CO2 + 3,5-dibromobenzene-1,2-diol (rxn41482, EC 1.14.19.55)
- NADPH + O2 + 3 H+ + HBr + 3-bromo-4,5-dihydroxybenzoate => 2 H2O + NADP + CO2 + 3,5-dibromobenzene-1,2-diol (rxn42702)
Consumed in:
- O2 + 2 H+ + 4 Reduced-ferredoxins + 2 3,5-dibromobenzene-1,2-diol <=> 2 H2O + HBr + 4 Oxidized-ferredoxins + 3-bromo-5-(3,5-dibromo-2-hydroxyphenoxy)benzene-1,2-diol (rxn41808)
- O2 + 2 H+ + 4 Reduced-ferredoxins + 2 3,5-dibromobenzene-1,2-diol <=> 2 H2O + HBr + 4 Oxidized-ferredoxins + 5-bromo-3-(3,5-dibromo-2-hydroxyphenoxy)benzene-1,2-diol (rxn43083)
- O2 + 2,4-Dibromophenol + 2 Reduced-ferredoxins + 3,5-dibromobenzene-1,2-diol <=> 2 H2O + 2 Oxidized-ferredoxins + 2,6'OH-BDE80 (rxn43618)
- O2 + 2 H+ + 4 Reduced-ferredoxins + 2 3,5-dibromobenzene-1,2-diol <=> 2 H2O + HBr + 4 Oxidized-ferredoxins + 5-bromo-3-(2,4-dibromo-6-hydroxyphenoxy)benzene-1,2-diol (rxn45596)
- O2 + 3 H+ + 4 Reduced-ferredoxins + 2 3,5-dibromobenzene-1,2-diol <=> 2 H2O + HBr + 4 Oxidized-ferredoxins + 3-bromo-5-(2,4-dibromo-6-hydroxyphenoxy)benzene-1,2-diol (rxn47307)
- O2 + 2,4-Dibromophenol + 2 Reduced-ferredoxins + 3,5-dibromobenzene-1,2-diol <=> 2 H2O + 2 Oxidized-ferredoxins + 2,4-dibromo-6-(2,4-dibromo-6-hydroxyphenoxy)phenol (rxn47712)